iECD_1391: Unassigned
Organism: Escherichia coli BL21(DE3)
27 reactions and 34 genes.

- Trans-Aconitate ⇌ Cis-Aconitate in the cytosol. Aconitate isomerase (spontaneous) (EC 5.3.3.7), spontaneous (no gene).
- Trans-Aconitate + S-Adenosyl-L-methionine → E-3-carboxy-2-pentenedioate 6-methyl ester + S-Adenosyl-L-homocysteine in the cytosol. Trans-aconitate methyltransferase (EC 2.1.1.144), encoded by tam.
- Applipoprotein + Phosphatidylethanolamine (dihexadecanoyl, n-C16:0) → 2-Acyl-sn-glycero-3-phosphoethanolamine (n-C16:0) + Lipoprotein in the periplasm. Apolipoprotein N-acyltransferase (phosphatidylethanolamine, periplasm), encoded by lnt and lpp.
- Applipoprotein + Phosphatidylglycerol (dihexadecanoyl, n-C16:0) → 2-Acyl-sn-glycero-3-phosphoglycerol (n-C16:0) + Lipoprotein in the periplasm. Apolipoprotein N-acyltransferase (phosphatidylglycerol, periplasm), encoded by lnt and lpp.
- Choline + Nicotinamide adenine dinucleotide → Betaine aldehyde + H+ + Nicotinamide adenine dinucleotide - reduced in the cytosol. Choline dehydrogenase (EC 1.1.1.1), encoded by betA.
- Betaine aldehyde + H2O + Nicotinamide adenine dinucleotide → Glycine betaine + 2 H+ + Nicotinamide adenine dinucleotide - reduced in the cytosol. Betaine-aldehyde dehydrogenase (EC 1.2.1.8), encoded by betB.
- Betaine aldehyde + H2O + Nicotinamide adenine dinucleotide phosphate → Glycine betaine + 2 H+ + Nicotinamide adenine dinucleotide phosphate - reduced in the cytosol. Betaine-aldehyde dehydrogenase (EC 1.2.1.8), encoded by betB.
- 2 Hydrogen peroxide → 2 H2O + O2 in the cytosol. Catalase (EC 1.11.1.21, 1.11.1.6), encoded by katE or katG. Closed in the default model.
- ATP + CO2 + Ammonium ⇌ ADP + Carbamoyl phosphate + 2 H+ in the cytosol. Carbamate kinase (EC 2.7.2.2), encoded by arcC or yahI or yqeA.
- Hydrogen cyanide + Thiosulfate → H+ + Sulfite + Thiocyanate in the cytosol. Cyanide sulfurtransferase (EC 2.8.1.1), encoded by glpE.
- Fused thiol:disulfide interchange protein (oxidized) + Reduced thioredoxin → Fused thiol:disulfide interchange protein (reduced) + Oxidized thioredoxin in the cytosol. DsbD reductase, encoded by (dsbD and trxC) or (dsbD and trxA).
- Periplasmic disulfide isomerase/thiol-disulphide oxidase (oxidized) + 2 Reduced glutathione → Periplasmic disulfide isomerase/thiol-disulphide oxidase (reduced) + Oxidized glutathione in the periplasm. DsbG:glutathione thiotransferase, encoded by dsbG.
- Periplasmic protein disulfide isomerase I (reduced) [periplasm] + Ubiquinone-8 [cytosol] → Periplasmic protein disulfide isomerase I (oxidized) [periplasm] + Ubiquinol-8 [cytosol]. DsbA protein reoxidation reaction (aerobic), encoded by dsbA and dsbB.
- Periplasmic protein disulfide isomerase I (reduced) [periplasm] + Menaquinone 8 [cytosol] → Periplasmic protein disulfide isomerase I (oxidized) [periplasm] + Menaquinol 8 [cytosol]. DsbA protein reoxidation reaction (anaerobic), encoded by dsbA and dsbB.
- Protein disulfide isomerase II (oxidized) + 2 Reduced glutathione → Protein disulfide isomerase II (reduced) + Oxidized glutathione in the periplasm. DsbC:glutathione thiotransferase, encoded by dsbC.
- 2 Flavodoxin semi oxidized + Nicotinamide adenine dinucleotide phosphate - reduced → 2 Flavodoxin reduced + H+ + Nicotinamide adenine dinucleotide phosphate in the cytosol. Flavodoxin reductase (NADPH), encoded by (fldA and fpr) or (fldB and fpr).
- Glutaredoxin (oxidized) + 2 Reduced glutathione → Glutaredoxin (reduced) + Oxidized glutathione in the cytosol. Glutaredoxin reductase (EC 1.8.4.2), encoded by grxB or grxC or ydhD or grxA.
- 2 Reduced glutathione + Hydrogen peroxide → Oxidized glutathione + 2 H2O in the cytosol. Glutathione peridoxase (EC 1.11.1.9), encoded by btuE.
- CO2 + H2O ⇌ H+ + Bicarbonate in the cytosol. HCO3 equilibration reaction (EC 4.2.1.1), encoded by yadF or cynT.
- Oxalureate + Phosphate → Carbamoyl phosphate + Oxamate in the cytosol. Oxamate transcarbamoylase (EC 2.1.3.5), no gene assigned.
- H2O + Phosphonate → Hydrogen + Phosphate in the periplasm. Phosphonate hydrogenase (periplasm), encoded by phoA.
- ATP + H2O + Selenide → AMP + Phosphate + Selenophosphate in the cytosol. Selenophosphate synthase (EC 2.7.9.3), encoded by selD.
- Hydrogen peroxide + Reduced thioredoxin → 2 H2O + Oxidized thioredoxin in the cytosol. Hydrogen peroxide reductase (thioredoxin) (EC 1.11.1.15, 1.11.1.16), encoded by (bcp and trxA) or (bcp and trxC) or btuE.
- 2 H+ + 2 Superoxide anion → Hydrogen peroxide + O2 in the cytosol. Superoxide dismutase (EC 1.15.1.1), encoded by sodA or sodB. Closed in the default model.
- 2 H+ + 2 Superoxide anion → Hydrogen peroxide + O2 in the periplasm. Superoxide dismutase (EC 1.15.1.1), encoded by sodC. Closed in the default model.
- 2 H2O + O2 + Urate → Allantoin + CO2 + Hydrogen peroxide in the cytosol. Uricase (EC 1.7.3.3), no gene assigned.
- Flavodoxin (oxidized) - obsolete + H+ + Nicotinamide adenine dinucleotide phosphate - reduced → Flavodoxin (reduced) - obsolete + Nicotinamide adenine dinucleotide phosphate in the cytosol. Flavodoxin reductase (NADPH) (EC 1.19.1.1), encoded by (fldA and fpr) or (fldB and fpr).